TGF–TAK1 pathway
Fibrosis in heart disease: understanding the role of transforming growth factor-β1 in cardiomyopathy, valvular disease and arrhythmia. Razi Khan, et al. Immunology. 2006 May;118(1):10-24. PMC1782267, Figure 2

The TGF–TAK1 pathway. (1) Initiation of the pathway begins when TGF- β1 binds to the dimerized TGF- β1 receptor 1 (TGF- β1R1) – TGF- β1 receptor 2 (TGF- β1R2) complex. (2) Ligand-receptor binding results in the intracellular activation of TAK1. (3) Activated TAK1 mediates p38 phosphorylation. (4) After being phosphorylated, p38 promotes phosphorylation of ATF-2. (5) The Smad complex then combines with ATF-2 resulting in augmented protein synthesis.

Automatic matches of the figure's words to Homo sapiens gene names (unchecked): ATF2, SMAD3, SMAD4, SMAD2
